Methanogenesis from dimethylamine in Methanosarcina barkeri

Class: One-carbon metabolism

Member: Dimethylamine methyltransferase MtbB1, gene mtbB1, UniProt O93661, EC 2.1.1.249
  Co(I)-[dimethylamine-specific corrinoid protein] + dimethylamine + H(+) = methyl-Co(III)-[dimethylamine-specific corrinoid protein] + methylamine [RHEA:41175] PMID:10852929
  Function: Catalyzes the transfer of a methyl group from dimethylamine to the corrinoid cofactor of MtbC (PubMed:10852929). The major or perhaps only DMA methyltransferase expressed under inducing conditions (PubMed:16096277).
  Evidence for the pathway: curator inference (PMID:10762254)
Member: Dimethylamine methyltransferase MtbB2, gene mtbB2, UniProt Q9P9N0, EC 2.1.1.249
  Co(I)-[dimethylamine-specific corrinoid protein] + dimethylamine + H(+) = methyl-Co(III)-[dimethylamine-specific corrinoid protein] + methylamine [RHEA:41175]
  Function: Catalyzes the transfer of a methyl group from dimethylamine to the corrinoid cofactor of MtbC (By similarity). No evidence for expression of this protein has been found after growth under presumably inducing conditions (PubMed:16096277).
  Evidence for the pathway: curator inference (PMID:10762254)
Member: Dimethylamine methyltransferase MtbB3, gene mtbB3, UniProt Q9P9M9, EC 2.1.1.249
  Co(I)-[dimethylamine-specific corrinoid protein] + dimethylamine + H(+) = methyl-Co(III)-[dimethylamine-specific corrinoid protein] + methylamine [RHEA:41175]
  Evidence for the pathway: curator inference (PMID:10762254)
Member: Dimethylamine corrinoid protein, gene mtbC, UniProt O93657
  Function: Acts as a methyl group carrier between MtbB1 and MtbA. Binds 1 corrinoid cofactor per protein, is subsequently demethylated by MtbA.
  Evidence for the pathway: curator inference (PMID:10762254)
Member: [Co(II) methylated amine-specific corrinoid protein] reductase, gene ramA, UniProt B8Y445, EC 1.16.99.1
  2 Co(II)-[methylamine-specific corrinoid protein] + AH2 + ATP + H2O => 2 Co(I)-[methylamine-specific corrinoid protein] + A + ADP + phosphate + 3 H(+) [RHEA:65816] PMID:19043046
  2 Co(II)-[dimethylamine-specific corrinoid protein] + AH2 + ATP + H2O => 2 Co(I)-[dimethylamine-specific corrinoid protein] + A + ADP + phosphate + 3 H(+) [RHEA:65832] PMID:19043046
  2 Co(II)-[trimethylamine-specific corrinoid protein] + AH2 + ATP + H2O => 2 Co(I)-[trimethylamine-specific corrinoid protein] + A + ADP + phosphate + 3 H(+) [RHEA:65836] PMID:19043046
  Cofactors: [4Fe-4S] cluster
  Evidence for the pathway: experimental (PMID:19043046)
